# PTDSS1, phosphatidylserine synthase 1 (Homo sapiens)

Lipid-related gene in the LIPID MAPS Proteome Database (LMP002660). Gene ID 9791. UniProt P48651.

Synonyms: LMHD; PSS1; PSSA
Map Location: 8q22
EC Number: 2.7.8.29
Summary: The protein encoded by this gene catalyzes the formation of phosphatidylserine from either phosphatidylcholine or phosphatidylethanolamine. Phosphatidylserine localizes to the mitochondria-associated membrane of the endoplasmic reticulum, where it serves a structural role as well as a signaling role. Defects in this gene are a cause of Lenz-Majewski hyperostotic dwarfism. Two transcript variants encoding different isoforms have been found for this gene. [provided by RefSeq, Mar 2014]
Biophysicochemical Properties: Kinetic parameters: KM=67 uM for serine (in the presence of 2 mM PC) ; KM=24 uM for serine (in the presence of 1 mM PE) ; pH dependence: Optimum pH for both PC and PE is between 7.0 and 7.5. ;
Catalytic Activity: L-1-phosphatidylethanolamine + L-serine = L-1- phosphatidylserine + ethanolamine.
Disease: Lenz-Majewski hyperostotic dwarfism (LMHD) [MIM
Enzyme Regulation: Requires calcium ions. Activated by exogenous phosphatidylethanolamine. {ECO
Function: Catalyzes a base-exchange reaction in which the polar head group of phosphatidylethanolamine (PE) or phosphatidylcholine (PC) is replaced by L-serine. In membranes, PTDSS1 catalyzes mainly the conversion of phosphatidylcholine. Also converts, in vitro and to a lesser extent, phosphatidylethanolamine.
Pathway: Phospholipid metabolism; phosphatidylserine biosynthesis.
Similarity: Belongs to the phosphatidyl serine synthase family.
Subcellular Location: Endoplasmic reticulum membrane {ECO
KEGG pathways: Glycerophospholipid metabolism; Metabolic pathways
Reactome pathways: Glycerophospholipid biosynthesis; Synthesis of PS
GO function: transferase activity (IEA)
GO process: glycerophospholipid biosynthetic process (TAS); phosphatidylserine biosynthetic process (TAS); phospholipid metabolic process (TAS); small molecule metabolic process (TAS)
GO component: endoplasmic reticulum membrane (ISS); integral component of membrane (IEA); membrane (IDA)
Domains: Phosphatidyl serine synthase